# methanol:ferricytochrome-c oxidoreductase
KEGG reaction R01146
Also called: methanol dehydrogenase

Equation
Methanol + 2 Ferricytochrome cL <=> Formaldehyde + 2 Ferrocytochrome cL + 2 H+

Compounds
Formaldehyde (C00067, CH2O)
H+ (C00080, H)
Methanol (C00132, CH4O)
Ferricytochrome cL (C18233)
Ferrocytochrome cL (C18234)

Substrate-product pairs
Formaldehyde / Methanol (RC00034)

Pathways
Methane metabolism (map00680)
Metabolic pathways (map01100)
Microbial metabolism in diverse environments (map01120)
Carbon metabolism (map01200)

Modules
Methane oxidation, methanotroph, methane => formaldehyde (M00174)

Enzymes
lanthanide-dependent methanol dehydrogenase (EC 1.1.2.10)
and (EC 1.1.2.7)

Orthologs
methanol dehydrogenase (cytochrome c) subunit 1 (mdh1, mxaF, K14028)
methanol dehydrogenase (cytochrome c) subunit 2 (mdh2, mxaI, K14029)
lanthanide-dependent methanol dehydrogenase (xoxF, K23995)

Cross-references
RHEA: 51011
